Relations between molecules in a Homo sapiens pathway from INOH.
These relations were computed from reaction records, so a cited paper may support only one of the underlying steps. Where INOH names a whole class, such as kinases, every member is listed, tested or not.

GDP-L-fucose is consumed under control of GFUS.
GDP-4-dehydro-6-deoxy-alpha-D-mannose is consumed under control of GFUS [PMID 8910301, 23774504].
GDP-L-fucose is used to produce GDP-4-dehydro-6-deoxy-alpha-D-mannose.
GDP-4-dehydro-6-deoxy-alpha-D-mannose is used to produce GDP-L-fucose.
GFUS controls production of GDP-4-dehydro-6-deoxy-alpha-D-mannose, GDP-L-fucose.

Genes (1): GFUS
Small molecules (2): GDP-4-dehydro-6-deoxy-alpha-D-mannose; GDP-L-fucose

Pathway: NADP+ + GDP-L-fucose = NADPH + GDP-4-dehydro-6-deoxy-D-mannose ( Fructose and Mannose metabolism )